dTDP-3-acetamido-3,6-dideoxy-α-D-glucose biosynthesis

Source: MetaCyc pathway diagram

Processes:
1. H+ + dTTP + α-D-glucopyranose 1-phosphate <=> diphosphate + dTDP-α-D-glucose
   catalysed by: RfbA; RfbA (needs or is activated by Mg2+) (inhibited by UDP-D-glucose, dTDP-β-L-rhamnose, dTDP-α-D-glucose, diphosphate); glucose-1-phosphate thymidylyltransferase; RffH; NovV; OleS; MegL; GerD; RmlA; JadQ; MtmD; Gtt; DnmL
2. dTDP-α-D-glucose => H2O + dTDP-4-dehydro-6-deoxy-α-D-glucopyranose
   catalysed by: RavE; JadT; DnmM; GerE; dTDP-glucose 4,6-dehydratase; RffG; MtmE; NovT; Gdh (needs or is activated by NAD+) (inhibited by dTTP, dTDP); RmlB; Gdh (needs or is activated by NAD+); RfbB (needs or is activated by NAD+) (inhibited by TDP-6-deoxy-D-glucose, R'C(R)SH); dTDP-glucose-4,6-dehydratase; MegM; OleE; DesIV
3. dTDP-4-dehydro-6-deoxy-α-D-glucopyranose => dTDP-3-dehydro-6-deoxy-α-D-glucopyranose
   catalysed by: TDP-4-oxo-6-deoxy-α-D-glucose-3,4-oxoisomerase; QdtA
4. dTDP-3-dehydro-6-deoxy-α-D-glucopyranose + glu <=> dTDP-3-amino-3,6-dideoxy-α-D-glucopyranose + 2-oxoglutarate
   catalysed by: QdtB; TylB
5. dTDP-3-amino-3,6-dideoxy-α-D-glucopyranose + acetyl-CoA => coenzyme A + dTDP-3-acetamido-3,6-dideoxy-α-D-glucopyranose + H+
   catalysed by: QdtC

Identifier: PWY-7318
